Candidate Homo sapiens genes, from OCR of the figure and alias matching: CXCL2, CXCL8, EGF, EGFR, HLA-E, HLA-C, FAS, NOS2, CXCL9, CXCL10, CCL5, CCL17, SIRPA, CD47, HMGB1, ICAM1, ARG1, CDH5, HGF, SRC

Caption: The interactions between CTCs and blood cells in the circulation. (A) CTCs activate platelets via direct contact or soluble factors. Activated platelets transfer inhibitory molecules (e.g., TGF-β, P-selectin, MHC-I) to CTCs, impairing T and NK cell surveillance. (B and C) CTCs suppress NK (B) and CD8+ T cell (C) functions via immune checkpoints (e.g., PD-L1, HLA-E) and induce Treg differentiation through proinflammatory factors, further dampening immune responses. (D) CTC-neutrophil clusters, formed via integrins, promote CTC proliferation, dormancy escape, survival, and extravasation. Neutrophils release ARG-1, NO, ROS, and PGE2 to aid immune evasion. (E) Via CD47-SIRPα, CTCs evade macrophage phagocytosis. Macrophages enhance CTC invasiveness by secreting CXCL8, CXCL2, and EGF. (F) CTC-MDSC interaction through Nodal-Cripto promotes CTC growth and suppresses CD8+ T cells via ROS and ARG-1. (G) CTCs intravasate via MMP1-PAR1 and Ca2+-MLC pathways; extravasation involves E-selectin/sLex and CD44, followed by endothelial contraction via ERK and PI3K signaling. ARG-1: Arginase-1; CXCL2: C-X-C motif chemokine ligand 2; CXCL8: C-X-C motif chemokine ligand 8; CTCs: Circulating tumor cells; EGF: Epidermal growth factor; ERK: Extracellular signal-regulated kinase; HLA-E: Human leukocyte antigen-E; MDSC: Myeloid-derived suppressor cell; MHC-I: Major histocompatibility complex class I; MLC: Myosin light chain; MMP-1: Matrix metalloproteinase-1; NO: Nitric oxide; NK: Natural killer; PAR1: Protease-activated receptor 1; PD-L1: Programmed death-ligand 1; PGE2: Prostaglandin E2; PI3K: Phosphoinositide 3-kinase; ROS: Reactive oxygen species; SIRP α: Signal-regulatory protein α; sLex: Sialyl Lewis X; TGF-β: Transforming growth factor-β; Treg: Regulatory T cell
Paper: Microenvironment crosstalk and immune evasion of circulating tumor cells: From mechanism to clinical significance. Shi Chen, et al. Chin Med J (Engl). 2025 Aug 08;139(4). PMC12908753, F1
Pathway figure: Interactions between CTCs and blood cells in the circulation
